transplatin
Rattus norvegicus, Comparative Toxicogenomics Database, MeSH C034697

Transplatin results in increased expression of protein:
- Fos (PMID 19383537)
